Participants:
- N-(9Z-octadecenoyl)-L-glutamate [N-oleoyl-L-glutamate(2−)]: CHEBI:134122; formula C23H39NO5, charge -2; SMILES CCCCCCCC/C=C\CCCCCCCC(=O)N[C@@H](CCC(=O)[O-])C(=O)[O-]
- H2O [water]: CHEBI:15377; formula H2O, charge 0; SMILES O
- (9Z)-octadecenoate [oleate]: CHEBI:30823; formula C18H33O2, charge -1; SMILES CCCCCCCC/C=C\CCCCCCCC(=O)[O-]
- L-glutamate [L-glutamate(1−)]: CHEBI:29985; formula C5H8NO4, charge -1; SMILES [NH3+][C@@H](CCC(=O)[O-])C(=O)[O-]
Reaction SMILES (left to right): CCCCCCCC/C=C\CCCCCCCC(=O)N[C@@H](CCC(=O)[O-])C(=O)[O-].[H]O[H]>>CCCCCCCC/C=C\CCCCCCCC(=O)[O-].[NH3+][C@@H](CCC(=O)[O-])C(=O)[O-]
Status: approved, chemically balanced.

Literature: PMID:27374330

These participants make up RHEA:51460: N-(9Z-octadecenoyl)-L-glutamate + H2O = (9Z)-octadecenoate + L-glutamate
Gene Ontology function: GO:0004046 aminoacylase activity
Specific form of: an N-fatty-acyl-L-alpha-amino acid + H2O = an L-alpha-amino acid + a fatty acid (RHEA:52628)
